Receptor: InR
Organism: Drosophila melanogaster
Protein name: Insulin-like receptor

Ligands in cell-cell communication lists:
1. Ilp1 (Insulin-like peptide 1): listed by FlyPhoneDB, FlyPhoneDB2; INSULIN signaling pathway; high rank; annotation
2. Ilp2 (Insulin-like peptide 2): listed by FlyPhoneDB, FlyPhoneDB2; INSULIN signaling pathway; high rank; annotation
3. Ilp3 (Insulin-like peptide 3): listed by FlyPhoneDB, FlyPhoneDB2; INSULIN signaling pathway; high rank; annotation
4. Ilp4 (Insulin-like peptide 4): listed by FlyPhoneDB, FlyPhoneDB2; INSULIN signaling pathway; high rank; annotation
5. Ilp5 (Insulin-like peptide 5): listed by FlyPhoneDB, FlyPhoneDB2; INSULIN signaling pathway; high rank; annotation
6. Ilp6 (Insulin-like peptide 6): listed by FlyPhoneDB, FlyPhoneDB2; INSULIN signaling pathway; high rank; annotation
7. Ilp7 (Insulin-like peptide 7): listed by FlyPhoneDB, FlyPhoneDB2; INSULIN signaling pathway; high rank; annotation
8. Ilp8: listed by FlyPhoneDB, FlyPhoneDB2; INSULIN signaling pathway; high rank; annotation
9. Adgf-A: listed by FlyPhoneDB2; other; low rank; prediction
10. BthD (Selenoprotein BthD): listed by FlyPhoneDB2; other; low rank; prediction
11. Cam (Calmodulin): listed by FlyPhoneDB2; other; moderate rank; prediction
12. Cp15 (Chorion protein S15): listed by FlyPhoneDB2; other; low rank; prediction